Receptor: Fzd7
Organism: Mus musculus
Protein name: Frizzled-7

Ligands in cell-cell communication lists:
Wnt11 (Protein Wnt-11): listed by Baccin 2020, Cain 2020, CellChatDB v2, CellTalkDB, ConnectomeDB2025, LIANA mouse consensus, NicheNet v1, OmniPath ligrecextra, Skelly 2018; ncWNT signalling; secreted signaling; KEGG: mmu04310; inferred from the human pair; stimulation; secreted ligand; curators' verdict: correct; PMID 31150636, 10862746
Wnt5a (Protein Wnt-5a): listed by Baccin 2020, Cain 2020, CellChatDB v2, CellTalkDB, ConnectomeDB2025, LIANA mouse consensus, NicheNet v1, OmniPath ligrecextra, Skelly 2018; ncWNT signalling; secreted signaling; KEGG: mmu04310; stimulation; Cytokine; secreted ligand; curators' verdict: correct; PMID 28600110, 10990458, 25605717
Wnt3 (Proto-oncogene Wnt-3): listed by Baccin 2020, Cain 2020, CellTalkDB, ConnectomeDB2025, NicheNet v1, OmniPath ligrecextra, Skelly 2018; inferred from the human pair; predicted; stimulation; secreted ligand; curators' verdict: correct; PMID 18313787, 25892522, 28733458, 24032637, 21314951
Wnt3a (Protein Wnt-3a): listed by Baccin 2020, Cain 2020, CellTalkDB, ConnectomeDB2025, NicheNet v1, OmniPath ligrecextra, Skelly 2018; predicted; stimulation; secreted ligand; curators' verdict: not expressed; PMID 28600348, 25605717, 28733458, 18215320
Myoc (Myocilin): listed by Baccin 2020, Cain 2020, ConnectomeDB2025, LIANA mouse consensus, OmniPath ligrecextra, Skelly 2018; inferred from the human pair; ecm ligand; curators' verdict: correct; PMID 19188438
Wnt1 (Proto-oncogene Wnt-1): listed by Cain 2020, CellTalkDB, ConnectomeDB2025, NicheNet v1, OmniPath ligrecextra, Skelly 2018; inferred from the human pair; predicted; stimulation; PMID 10906785, 28733458, 32196115
Wnt2 (Protein Wnt-2): listed by Baccin 2020, Cain 2020, CellTalkDB, NicheNet v1, OmniPath ligrecextra, Skelly 2018; predicted; stimulation; Cytokine; secreted ligand; curators' verdict: incorrect; PMID 30191337, 23815780
Wnt5b (Protein Wnt-5b): listed by CellChatDB v2, ConnectomeDB2025, OmniPath ligrecextra; ncWNT signalling; secreted signaling; KEGG: mmu04310; stimulation; PMID 25605717
Wnt7a (Protein Wnt-7a): listed by CellTalkDB, ConnectomeDB2025, NicheNet v1; inferred from the human pair; predicted; PMID 24711502, 28733458, 36420144
Wnt10b (Protein Wnt-10b): listed by CellTalkDB, ConnectomeDB2025; inferred from the human pair; PMID 29979633
Wnt4 (Protein Wnt-4): listed by CellTalkDB, ConnectomeDB2025; PMID 25605717
Wnt7b (Protein Wnt-7b): listed by CellTalkDB, ConnectomeDB2025; PMID 29898920
Wnt8a (Protein Wnt-8a): listed by CellTalkDB, NicheNet v1; predicted; PMID 27641648
Ror1 (Inactive tyrosine-protein kinase transmembrane receptor ROR1): listed by OmniPath ligrecextra; stimulation
Ror2 (Tyrosine-protein kinase transmembrane receptor ROR2): listed by OmniPath ligrecextra; stimulation
Ryk (Inactive tyrosine-protein kinase RYK): listed by OmniPath ligrecextra; stimulation
Tdgf1: listed by CellTalkDB; PMID 29445127
Wnt2b (Protein Wnt-2b): listed by ConnectomeDB2025; inferred from the human pair; PMID 25892522
Wnt6 (Protein Wnt-6): listed by ConnectomeDB2025; inferred from the human pair; PMID 27122540
Wnt8b (Protein Wnt-8b): listed by CellTalkDB; PMID 28420671
Wnt9a (Protein Wnt-9a): listed by CellTalkDB; PMID 18513713